# beta-lactamase class C CMY-1
KEGG ortholog K19095
Symbol: blaCMY-1
EC: 3.5.2.6

Pathways
* beta-Lactam resistance (map01501)

Functional classification
* KEGG Orthology (KO) > Brite Hierarchies > Protein families: signaling and cellular processes > Antimicrobial resistance genes
* Enzymes > 3. Hydrolases > 3.5  Acting on carbon-nitrogen bonds, other than peptide bonds > 3.5.2  In cyclic amides > 3.5.2.6  beta-lactamase
* Antimicrobial resistance genes > Gene variants > beta-Lactamase genes > Class C [MT]
* Antimicrobial resistance: KEGG signatures [br01600.html] > Signature KOs for antimicrobial resistance

Cross-references
* COG: COG1680
* GO: 0008800

References
* Bauernfeind A et al. Comparative characterization of the cephamycinase blaCMY-1 gene and its relationship with other beta-lactamase genes. Antimicrob Agents Chemother 40:1926-30 (1996) PMID:8843306
